OptFlux repository model iLB1027: Starch and sucrose metabolism
Organism: an organism that the file does not name
1 reaction and 2 genes.
The model file names no subsystems; reactions are grouped by the subsystem or pathway that their identifiers have in BiGG, VMH, KEGG or MetaCyc, so a group may be only a fragment of its pathway.

reaction | equation | compartment | EC | gene rule | PMID
TRE6PSP_c: Trehalose-6-phosphate synthase/phosphatase | D-Glucose 6-phosphate + UDP-glucose + H2O => H+ + UDP + Trehalose + Phosphate | cytoplasm | - | G_312037 or G_302677 | -

Genes: G_312037, G_302677